A KEGG ortholog group

Pathways
* ABC transporters (map02010)

Functional classification
* KEGG Orthology (KO) > Brite Hierarchies > Protein families: signaling and cellular processes > Transporters
* Transporters > ABC transporters, prokaryotic type > ABC-2 type and other transporters > Heme transporter

The ortholog described above: heme exporter protein D
KEGG ortholog K02196
Symbol: ccmD

Genes in model organisms
* Escherichia coli K-12 MG1655: ccmD
* Pseudomonas aeruginosa PAO1: PA1478

Cross-references
* COG: COG3114
* GO: 0015232
* TC: 3.A.1.107

References
* Richard-Fogal CL et al. Topology and function of CcmD in cytochrome c maturation. J Bacteriol 190:3489-93 (2008) doi:10.1128/JB.00146-08
